Category: slc3
Organism: Homo sapiens
Source: Surfaceome, functional category of intercellular communication
Parent category: transporter

Members (2):
SLC3A1, SLC3A2